Pathway figure: Proposed biosynthetic pathway of gentamicin in its natural producer, M
Paper: D-optimal design model and biosynthetic pathway for gentamicin production by Micromonospora purpureochromogenes NRRL B-16094. Muath Suliman, et al. BMC Microbiol. 2025;25(NA). PMC12090562, F3
Automatic matches of the figure's words to Homo sapiens gene names (unchecked): ITGB3, B3GNT2, AGTR2, PGR-AS1

Caption: The proposed biosynthetic pathway of gentamicin in its natural producer, M. purpureochromogenes NRRL B-16,094. AT, aminotransferase, GT, glycosyltransferase, GEN, Gentamicin, GEN-C (Gentamicin C-complex), SSM, Sisomycin, VDM, Verdamicin
